Curated chemical-gene interactions, Comparative Toxicogenomics Database
Organism: Homo sapiens

The compound results in decreased expression of protein:
- CRP (PMID 20555330)
- INS (PMID 15892894)
- NPPB (PMID 18712048)
- TJP1 (PMID 19252288)

The compound results in decreased activity of protein:
- ABCB11 (PMID 20829430)
- CYP2J2 (PMID 30965050)

The compound results in increased expression of mRNA:
- ABCG1, CD36 (PMID 22124178)

The compound affects the localization of protein:
- AHR (PMID 39480548)
- TJP1 (PMID 19252288)

The compound results in decreased susceptibility to protein:
- CCL5, CXCL12 (PMID 18158351)

The compound results in increased activity of protein:
- PPARG (PMID 22124178)
- SCN5A (PMID 29306026)

The compound results in increased expression of protein:
- ADIPOQ (PMID 20555330)

The compound affects the expression of protein modified form:
- ALB (PMID 16671338)

The compound metabolite results in decreased expression of mRNA:
- CXCL8 (PMID 26528891)

The compound affects the expression of protein:
- NPPB (PMID 16671338)

The compound results in decreased expression of mRNA:
- TJP1 (PMID 19252288)

Interactions in context:
- the compound inhibits the reaction [ABCB11 protein results in increased transport of Taurocholic Acid] (PMID 24014644)
- PPARG mutant form inhibits the reaction [the compound results in increased expression of ABCG1 mRNA] (PMID 22124178)
- the compound binds to and results in decreased activity of AGTR1 protein (PMID 21557540)
- the compound inhibits the reaction [Pyruvaldehyde results in increased cleavage of CASP3 protein] (PMID 18565324)
- the compound inhibits the reaction [Lipopolysaccharides results in increased expression of CCL2 mRNA] (PMID 22124178)
- the compound inhibits the reaction [Lipopolysaccharides results in increased expression of CCL2 protein] (PMID 22124178)
- PPARG mutant form inhibits the reaction [the compound results in increased expression of CD36 mRNA] (PMID 22124178)
- T 0070907 inhibits the reaction [the compound results in increased expression of CD36 mRNA] (PMID 22124178)
- PPARG protein promotes the reaction [the compound inhibits the reaction [CXCL12 protein affects the localization of ICAM3 protein]] (PMID 18158351)
- the compound inhibits the reaction [CXCL12 protein affects the localization of ICAM3 protein] (PMID 18158351)
- the compound inhibits the reaction [Glucose results in increased expression of CYBB mRNA] (PMID 34464088)
- the compound inhibits the reaction [Glucose results in increased expression of CYBB protein] (PMID 34464088)
- the compound promotes the reaction [2-(1'H-indole-3'-carbonyl)thiazole-4-carboxylic acid methyl ester results in increased expression of CYP1A1 mRNA] (PMID 39480548)
- the compound promotes the reaction [2-(1'H-indole-3'-carbonyl)thiazole-4-carboxylic acid methyl ester results in increased expression of CYP1A1 protein] (PMID 39480548)
- the compound inhibits the reaction [Dibutyl Phthalate results in increased expression of GJA1 protein] (PMID 37356649)
- the compound inhibits the reaction [Lipopolysaccharides results in increased expression of ICAM1 mRNA] (PMID 22124178)
- the compound inhibits the reaction [Lipopolysaccharides results in increased expression of ICAM1 protein] (PMID 22124178)
- the compound inhibits the reaction [Lipopolysaccharides results in increased expression of IL1B mRNA] (PMID 22124178)
- the compound inhibits the reaction [Lipopolysaccharides results in increased expression of IL6 mRNA] (PMID 22124178)
- the compound inhibits the reaction [Lipopolysaccharides results in increased secretion of IL6 protein] (PMID 22124178)
- [Atorvastatin co-treated with the compound] results in decreased expression of IRAK1 mRNA (PMID 20524934)
- the compound inhibits the reaction [Lipopolysaccharides results in increased phosphorylation of MAPK1 protein] (PMID 22124178)
- the compound inhibits the reaction [Lipopolysaccharides results in increased phosphorylation of MAPK14 protein] (PMID 22124178)
- the compound inhibits the reaction [Lipopolysaccharides results in increased phosphorylation of MAPK3 protein] (PMID 22124178)
- [Atorvastatin co-treated with the compound] results in decreased expression of MIR146A (PMID 20524934)
- [Atorvastatin co-treated with the compound] results in decreased expression of MIR146B (PMID 20524934)
- MYLK protein inhibits the reaction [the compound inhibits the reaction [Glucose results in decreased expression of OCLN mRNA]] (PMID 34464088)
- the compound inhibits the reaction [Glucose results in increased expression of MYLK mRNA] (PMID 34464088)
- the compound inhibits the reaction [Glucose results in increased expression of MYLK protein] (PMID 34464088)
- PPARG mutant form inhibits the reaction [the compound inhibits the reaction [Lipopolysaccharides results in increased expression of NFKBIA mRNA]] (PMID 22124178)
- the compound inhibits the reaction [Lipopolysaccharides results in increased degradation of NFKBIA protein] (PMID 22124178)
- the compound inhibits the reaction [Lipopolysaccharides results in increased expression of NFKBIA mRNA] (PMID 22124178)
- the compound inhibits the reaction [Glucose results in decreased expression of OCLN mRNA] (PMID 34464088)
- the compound inhibits the reaction [Glucose results in decreased expression of OCLN protein] (PMID 34464088)
- the compound inhibits the reaction [Lipopolysaccharides results in increased expression of OLR1 mRNA] (PMID 22124178)
- the compound inhibits the reaction [Lipopolysaccharides results in increased expression of OLR1 protein] (PMID 22124178)
- PPARG mutant form inhibits the reaction [the compound inhibits the reaction [Lipopolysaccharides results in increased expression of TNF mRNA]] (PMID 22124178)
- the compound inhibits the reaction [Dibutyl Phthalate results in increased expression of PRKAA2 protein] (PMID 37356649)
- the compound inhibits the reaction [Lipopolysaccharides results in increased expression of PTGS2 mRNA] (PMID 22124178)
- the compound inhibits the reaction [Lipopolysaccharides results in increased expression of PTGS2 protein] (PMID 22124178)
- the compound inhibits the reaction [Lipopolysaccharides results in increased localization of RELA protein] (PMID 22124178)
- the compound inhibits the reaction [Calcitriol results in increased expression of SEMA3B protein] (PMID 21933904)
- the compound inhibits the reaction [Progesterone results in increased expression of SEMA3B protein] (PMID 21933904)
- the compound inhibits the reaction [Calcitriol results in increased expression of SEMA3F protein] (PMID 21933904)
- the compound inhibits the reaction [Progesterone results in increased expression of SEMA3F protein] (PMID 21933904)
- the compound inhibits the reaction [SLC22A2 protein results in increased uptake of 4-(4-dimethylaminostyryl)-1-methylpyridinium] (PMID 21599003)
- 2-chloro-5-nitrobenzanilide inhibits the reaction [the compound affects the localization of TJP1 protein] (PMID 19252288)
- 2-chloro-5-nitrobenzanilide inhibits the reaction [the compound results in decreased expression of TJP1 mRNA] (PMID 19252288)
- 2-chloro-5-nitrobenzanilide inhibits the reaction [the compound results in decreased expression of TJP1 protein] (PMID 19252288)
- Wortmannin inhibits the reaction [the compound affects the localization of TJP1 protein] (PMID 19252288)
- Wortmannin inhibits the reaction [the compound results in decreased expression of TJP1 mRNA] (PMID 19252288)
- Wortmannin inhibits the reaction [the compound results in decreased expression of TJP1 protein] (PMID 19252288)
- [Atorvastatin co-treated with the compound] results in decreased expression of TLR4 mRNA (PMID 20524934)
- [Atorvastatin co-treated with the compound] results in decreased expression of TLR4 protein (PMID 20524934)
- T 0070907 inhibits the reaction [the compound inhibits the reaction [Lipopolysaccharides results in increased expression of TNF mRNA]] (PMID 22124178)
- T 0070907 inhibits the reaction [the compound inhibits the reaction [Lipopolysaccharides results in increased secretion of TNF protein]] (PMID 22124178)
- the compound inhibits the reaction [Lipopolysaccharides results in increased expression of TNF mRNA] (PMID 22124178)
- the compound inhibits the reaction [Lipopolysaccharides results in increased secretion of TNF protein] (PMID 22124178)
- [Atorvastatin co-treated with the compound] results in decreased expression of TRAF6 mRNA (PMID 20524934)

Effects on cell and tissue processes:
- the compound results in increased apoptotic DNA fragmentation, in Prostate, Cell Line, Tumor (PMID 18636189)
- the compound inhibits the reaction [Pyruvaldehyde results in increased apoptotic process], in Human Umbilical Vein Endothelial Cells (PMID 18565324)
- the compound results in increased apoptotic process, in Prostate, Cell Line, Tumor (PMID 18636189)
- the compound inhibits the reaction [[Glucose results in increased detection of oxidative stress] which results in increased abundance of 8-Hydroxy-2'-Deoxyguanosine], in Kidney Glomerulus, Endothelial Cells (PMID 34464088)
- the compound inhibits the reaction [[Glucose results in increased DNA modification] which results in increased abundance of 8-Hydroxy-2'-Deoxyguanosine], in Kidney Glomerulus, Endothelial Cells (PMID 34464088)
- the compound affects glomerular filtration (PMID 18580865)
- the compound inhibits the reaction [[Glucose results in increased lipid catabolic process] which results in increased abundance of Malondialdehyde], in Kidney Glomerulus, Endothelial Cells (PMID 34464088)
- the compound inhibits the reaction [[Glucose results in increased lipid oxidation] which results in increased abundance of Malondialdehyde], in Kidney Glomerulus, Endothelial Cells (PMID 34464088)
- [the compound results in increased activity of SCN5A protein] which results in increased positive regulation of voltage-gated sodium channel activity, in HEK293 Cells (PMID 29306026)
- the compound affects protein import into nucleus, in HeLa Cells (PMID 39480548)
- [the compound affects protein import into nucleus] which results in increased import of AHR protein, in HeLa Cells (PMID 39480548)
- [Nifedipine co-treated with the compound] results in decreased regulation of blood pressure, in Cardiovascular System (PMID 21252701)
- the compound results in decreased regulation of blood pressure, in Cardiovascular System (PMID 10904241, 12900588, 14712886)
- the compound results in decreased regulation of blood pressure, in Blood Vessels (PMID 18712048)
- MYLK protein inhibits the reaction [the compound inhibits the reaction [Glucose affects regulation of establishment of endothelial barrier]], in Kidney Glomerulus, Endothelial Cells (PMID 34464088)
- the compound inhibits the reaction [Glucose affects regulation of establishment of endothelial barrier], in Kidney Glomerulus, Endothelial Cells (PMID 34464088)
- the compound inhibits the reaction [Glucose affects regulation of mitochondrial membrane potential], in Kidney Glomerulus, Endothelial Cells (PMID 34464088)
- the compound results in decreased regulation of organ growth, in Heart Ventricles (PMID 20448797)
- the compound results in decreased response to oxidative stress, in Plasma (PMID 16671338)
- the compound affects vasodilation, in Blood Vessels (PMID 20555330)

Compound: Telmisartan (MeSH D000077333)
